Reaction: 3-oxo-all-cis-6,9,12,15,18-tetracosapentaenoyl-CoA (MNXM1102110) + CO2 (MNXM13) + CoA (MNXM727276) = (7Z,10Z,13Z,16Z,19Z)-docosapentaenoyl-CoA (MNXM1104511) + malonyl-CoA (MNXM1106093) + H(+) (MNXM1)
Mass and charge balanced.
Compounds:
- 3-oxo-all-cis-6,9,12,15,18-tetracosapentaenoyl-CoA (MNXM1102110; biggM:CE4820), C45H66N7O18P3S, charge -4, SMILES CC/C=C\C/C=C\C/C=C\C/C=C\C/C=C\CCCCCC(=O)CC(=O)SCCNC(=O)CCNC(=O)[C@H](O)C(C)(C)COP(=O)([O-])OP(=O)([O-])OC[C@@H]1O[C@H](N2C=NC3=C(N)N=CN=C32)[C@H](O)[C@@H]1OP(=O)([O-])[O-]
- CO2 (MNXM13; chebi:16526), CO2, charge 0, SMILES O=C=O
- CoA (MNXM727276; chebi:57287), C21H32N7O16P3S, charge -4, SMILES CC(C)(COP(=O)([O-])OP(=O)([O-])OC[C@H]1O[C@@H](N2C=NC3=C2N=CN=C3N)[C@H](O)[C@@H]1OP(=O)([O-])[O-])[C@@H](O)C(=O)NCCC(=O)NCCS
- (7Z,10Z,13Z,16Z,19Z)-docosapentaenoyl-CoA (MNXM1104511; chebi:73870), C43H64N7O17P3S, charge -4, SMILES CC/C=C\C/C=C\C/C=C\C/C=C\C/C=C\CCCCCC(=O)SCCNC(=O)CCNC(=O)[C@H](O)C(C)(C)COP(=O)([O-])OP(=O)([O-])OC[C@H]1O[C@@H](N2C=NC3=C2N=CN=C3N)[C@H](O)[C@@H]1OP(=O)([O-])[O-]
- malonyl-CoA (MNXM1106093; chebi:57384), C24H33N7O19P3S, charge -5, SMILES CC(C)(COP(=O)([O-])OP(=O)([O-])OC[C@H]1O[C@@H](N2C=NC3=C2N=CN=C3N)[C@H](O)[C@@H]1OP(=O)([O-])[O-])[C@@H](O)C(=O)NCCC(=O)NCCSC(=O)CC(=O)[O-]
- H(+) (MNXM1; mnx:PROTON), H, charge 1, SMILES [H+]

The same reaction in each source database:
- BiGG: CO2 CO2 + Coenzyme A + 3-oxo-all-cis-6,9,12,15,18-tetracosapentaenoyl-CoA = H+ + Malonyl CoA C24H33N7O19P3S + Clupanodonyl CoA

Names: RE3124

Source identifiers: BiGG RE3124C
MetaNetX MNXR103801
